Pathway figure: Synthetic pathway for norepinephrine (NE) and a cartoon of a sympathetic nerve ending
Paper: Mechanisms of sympathetic regulation in orthostatic intolerance. Julian M. Stewart. J Appl Physiol (1985). 2012 Nov 15;113(10):1659-1668. PMC3524660, F3

Caption: Synthetic pathway for norepinephrine (NE) and a cartoon of a sympathetic nerve ending. NE is stored in vesicles and released into neurovascular synapses in response to MSNA bursting. Postsynaptic binding results in vasoconstriction, which can be assessed by measuring local blood flow with Doppler ultrasound and other methods. Some of the released NE spills over into the plasma. However, the NE transporter (NET) takes up and conserves the large majority of released NE. A specific vesicular monoamine transporter (VMAT2) is responsible for translocating NE from the cytoplasm into the vesicles. A recent technique of venous biopsy has been successfully used to detect changes in synthetic proteins (). [Modified with permission from (); inset courtesy of Dr. Elisabeth Lambert of the Baker IDI Heart and Diabetes Institute.]
